Reaction: 2 reduced [adrenodoxin] + corticosterone + O2 = 2 oxidized [adrenodoxin] + 18-hydroxycorticosterone + H2O
Not balanced or not checked.
Compounds:
- reduced [adrenodoxin] (MNXM1091352; rheaG:9998)
- corticosterone (MNXM730568; chebi:16827), C21H30O4, charge 0, SMILES C[C@]12C[C@H](O)[C@H]3[C@@H](CCC4=CC(=O)CC[C@@]43C)[C@@H]1CC[C@@H]2C(=O)CO
- O2 (MNXM735438; chebi:15379), O2, charge 0, SMILES O=O
- oxidized [adrenodoxin] (MNXM1091353; rheaG:9999)
- 18-hydroxycorticosterone (MNXM1519; chebi:16485), C21H30O5, charge 0, SMILES C[C@]12CCC(=O)C=C1CC[C@@H]1[C@@H]2[C@@H](O)C[C@]2(CO)[C@@H](C(=O)CO)CC[C@@H]12
- H2O (WATER; mnx:WATER), H2O, charge 0, SMILES [H]O[H]

The same reaction in each source database:
- Rhea: corticosterone + 2 reduced [adrenodoxin] + O2 + 2 H(+) = 18-hydroxycorticosterone + 2 oxidized [adrenodoxin] + H2O

Names: corticosterone 18-monooxygenase
EC numbers: 1.14.15.5 (corticosterone 18-monooxygenase)
Source identifiers: Rhea 11872
MetaNetX MNXR165496
